penitrem A, penitrem B, penitrem C, penitrem D and 2 more biosynthetic gene cluster from Penicillium simplicissimum (MIBiG BGC0001375)

Organism: Penicillium simplicissimum (NCBI taxon 69488)
Biosynthetic class: terpene
Locus: LC027937.1
Annotation: completeness unknown, quality questionable.

Compounds
- penitrem A: C37H44ClNO6, 633.2857 Da; SMILES CC(=C)[C@@H]1[C@@H]([C@@H]2[C@@]3(O2)[C@@H](O1)CC[C@]4([C@]3(CC[C@@H]5[C@@]4(C6=C7[C@H]5OC([C@H]8C[C@H]9[C@@]8(C1=C7C(=CC(=C1CC9=C)Cl)N6)O)(C)C)C)O)C)O; bioactivity: insecticidal, cytotoxic at 8.7 micromolar; database ids pubchem:6610243
- penitrem B: C37H45NO5, 583.3298 Da; SMILES [H][C@]12C[C@@]3([H])[C@@]1([H])C1=C(CC2=C)C=CC2=C1C1=C(N2)[C@@]2(C)[C@@]([H])(CC[C@@]4(O)[C@@]56O[C@@H]5[C@@H](O)[C@H](O[C@@]6([H])CC[C@]24C)C(C)=C)[C@]1([H])OC3(C)C; bioactivity: insecticidal, cytotoxic at 5.5 micromolar; database ids npatlas:NPA03988, pubchem:3084087
- penitrem C: C37H44ClNO4, 601.2959 Da; SMILES CC(=C)C1OC2CCC3(C)C4(C)C(CCC3(O)C2=CC1O)C1OC(C)(C)C2CC3C2C2=C(CC3=C)C(Cl)=CC3=C2C1=C4N3; bioactivity: insecticidal; database ids npatlas:NPA05425, pubchem:76316105
- penitrem D: C37H45NO4, 567.3349 Da; SMILES [H][C@]12C[C@@]3([H])[C@@]1([H])C1=C4C(NC5=C4[C@@]([H])(OC3(C)C)[C@]3([H])CC[C@@]4(O)C6=C[C@@H](O)[C@H](O[C@@]6([H])CC[C@]4(C)[C@@]53C)C(C)=C)=CC=C1CC2=C; bioactivity: insecticidal, cytotoxic at 8.3 micromolar; database ids npatlas:NPA018451, pubchem:3035208
- penitrem E: C37H45NO6, 599.3247 Da; SMILES [H][C@]12C[C@@]3([H])[C@@]1(O)C1=C(CC2=C)C=CC2=C1C1=C(N2)[C@@]2(C)[C@@]([H])(CC[C@@]4(O)[C@@]56O[C@@H]5[C@@H](O)[C@H](O[C@@]6([H])CC[C@]24C)C(C)=C)[C@]1([H])OC3(C)C; bioactivity: insecticidal at 20.3 micromolar, cytotoxic at 17.5 micromolar; database ids pubchem:3086087, npatlas:NPA017969
- penitrem F: C37H44ClNO5, 617.2908 Da; SMILES [H][C@]12C[C@@]3([H])[C@@]1([H])C1=C(CC2=C)C(Cl)=CC2=C1C1=C(N2)[C@@]2(C)[C@@]([H])(CC[C@@]4(O)[C@@]56O[C@@H]5[C@@H](O)[C@H](O[C@@]6([H])CC[C@]24C)C(C)=C)[C@]1([H])OC3(C)C; bioactivity: insecticidal, cytotoxic at 13.8 micromolar; database ids npatlas:NPA05947, pubchem:3086086

Genes, in cluster order
- ptmO (BAU61564.1; 450 aa, - strand): putative FAD binding domain protein. predicted role: biosynthetic, additional
- ptmJ (BAU61565.1; 515 aa, + strand): putative cytochrome P450. predicted role: biosynthetic, additional; domains p450
- ptmK (BAU61566.1; 510 aa, - strand): putative cytochrome P450. predicted role: biosynthetic, additional; domains p450
- ptmE (BAU61567.1; 425 aa, + strand): putative prenyltransferase. predicted role: biosynthetic; domains dmat
- ptmL (BAU61568.1; 540 aa, - strand): putative cytochrome P450. predicted role: biosynthetic, additional; domains p450

References: PMID 25831977, doi:10.1021/jf020983e, doi:10.3390/md16050157, doi:10.1039/c3md00198a, doi:10.1021/jf00030a027